SBML model, repository matthiaskoenig/sbmlutils: ML(withNainactivation).ode

XPP model
This model was converted from XPP ode format to SBML using sbmlutils-0.1.5a6.
# Modified Morris-Lecar model # based on model used in Prescott et al. Pyramidal neurons switch from integrators in vitro to resonators under in vivo-like conditions. J. Neurophysiol. 2008 # This version of the model includes cumulative sodium channel inactivation # other parameters have been changed to match those indicated in Fig. 9B of the paper.
#dV/dt = (i_dc+i_noise-gna*minf(V)*(V-Vna)-gk*w*(V-VK)-gshunt*(V-Vshunt)-gM*zM*(v-vk)-gAHP*zAHP*(v-vk))/c dv/dt = (i_dc+i_noise-gna*h*minf(V)*(V-Vna)-gk*w*(V-VK)-gshunt*(V-Vshunt)-gM*zM*(v-vk)-gAHP*zAHP*(v-vk))/c
dw/dt = phi_w*(winf(V)-w)/tauw(V) dzAHP/dt = (zinfAHP(v)-zAHP)/tauzAHP dzM/dt = (zinfM(v)-zM)/tauzM param c=2
# HERE IS EVERYTHING YOU NEED TO KNOW ABOUT THE STIMULuS
# DC OFFSET # this is controlled by i_dc param i_dc=0
# NOISE # This is modeled as an Ornstein-Uhlenbeck process, gives new noise on each trial # Here is the Wiener variable wiener nz # With scale=0 you get no noise # effects of changing dt are automatically controlled for in XPP # However, variance of i_noise also depends on tau_inoise (variance = sigma^2*tau/2) # Therefore, if you want to keep the same variance, you must manually change sigma_inoise if you change tau_inoise di_noise/dt=-1/tau_inoise*(i_noise-i_avg)+sigma*nz param sigma=0, tau_inoise=5, i_avg=0 # increase sigma to include noise; sigma=0.1 in paper
## frozen noise can be repeated on multiple trials by saving i_noise to a .tab file and playing it back ## see xpp documentation about tables
# HERE IS EVERYTHING YOU NEED TO KNOW ABOUT INTRINSIC CURRENTS # Initial conditions V(0)=-70 w(0)=0.000025 zAHP(0)=0 zM(0)=0 # if you want to make sure initial conditions are at steady state # run trial with no stim, then select "initial conditions/last" from main menu... this will start you at the conditions at the end of your previous trial
# FAST INWARD CURRENT (INa or activation variable) # This is assumed to activate instantaneously with changes in voltage # voltage-dependent activation curve is described by m minf(V)=.5*(1+tanh((V-beta_m)/gamma_m)) # maximal conductance and reversal potential param beta_m=-1.2, gamma_m=18 param gna=24, vna=50 # to implement sodium channel inactivation at steady state, simply reduce gna # to implement sodium channel inactivation dynamically, comment out line 3 and uncomment line 4, and uncomment the following four lines dh/dt = (hinf(v)-h)/tau_h hinf(v)=1-alpha_h/(1+exp((beta_h-v)/gamma_h)) param tau_h=1000,alpha_h=0.67,beta_h=-40,gamma_h=8 h(0)=1 # Following parameters should also be changed (see Fig. 9 in paper): gna=24, gk=30, gamma_w=8, betazM=-29, gammazM=2, tauzM=400, gM=2
# DELAYED RECTIFIER CURRENT (IKdr or recovery variable) # this current activates more slowly than INa, but is still faster than Isub or Iadapt (not included here) # In this code, activation of IKdr is controlled by w (equivalent to y in 3D model) winf(V)=.5*(1+tanh((V-beta_w)/gamma_w)) tauw(V)=1/cosh((V-beta_w)/(2*gamma_w)) # in the 2D model, varying beta_w shifts the w activation curve (w=y here) and can convert the neuron between class 1, 2, and 3 param beta_w=-9, gamma_w=8 # maximal conductance and reversal potential param gk=30, vk=-100, phi_w=0.25
# SHUNT CURRENT (Ishunt) # just a passive leak conductance # gshunt = 2 for low conductance. Increase to 4 for high conductance, i.e. shunting param gshunt=2, vshunt=-70
# ADAPTATION # This actually comprises two current, voltage-activated M-type current and calcium-activated AHP current # The latter is not modelled as calcium-dependent, but with betayAHP = 0, this current is only activated during spikes... roughtly the same conditions under which calcium influx occurs to activate this current # Because IAHP does not activate at subthreshold voltages, it does not influence subthreshold voltage dynamics. # Focus on inserting or removing M current by adjusting gM param tauzM=400 # latter in the paper, tauzM was changed to 400 to get theta-frequency oscillations zinfM(v)=1/(1+exp((betazM-V)/gammazM)) param betazM=-29,gammazM=2 param gM=2
param tauzAHP=200 zinfAHP(v)=1/(1+exp((betazAHP-V)/gammazAHP)) param betazAHP=0,gammazAHP=5 param gAHP=1
# following parameters control duration of simulation and axes of default plot @ total=100000,dt=.1,xlo=-100,xhi=60,ylo=-.125,yhi=.6,xp=v,yp=w @ meth=euler @ MAXSTOR=1000000
done
This file has been produced by sbmlutils.
Copyright © 2017 Matthias Koenig
Redistribution and use of any part of this model, with or without modification, are permitted provided that the following conditions are met:
Redistributions of this SBML file must retain the above copyright notice, this list of conditions and the following disclaimer.
Redistributions in a different form must reproduce the above copyright notice, this list of conditions and the following disclaimer in the documentation and/or other materials provided with the distribution.


Rules and equations
- (variable not named in the file) = (i_dc + i_noise - gna * h * minf(V) * (V - Vna) - gk * w * (V - VK) - gshunt * (V - Vshunt) - gM * zM * (v - vk) - gAHP * zAHP * (v - vk)) / c
- (variable not named in the file) = phi_w * (winf(V) - w) / tauw(V)
- (variable not named in the file) = (zinfAHP(v) - zAHP) / tauzAHP
- (variable not named in the file) = (zinfM(v) - zM) / tauzM
- (variable not named in the file) = (-1) / tau_inoise * (i_noise - i_avg) + sigma * nz
- (variable not named in the file) = 0.5 * (1 + tanh((V - beta_m) / gamma_m))
- (variable not named in the file) = (hinf(v) - h) / tau_h
- (variable not named in the file) = 1 - alpha_h / (1 + exp((beta_h - v) / gamma_h))
- (variable not named in the file) = 0.5 * (1 + tanh((V - beta_w) / gamma_w))
- (variable not named in the file) = 1 / cosh((V - beta_w) / (2 * gamma_w))
- (variable not named in the file) = 1 / (1 + exp((betazM - V) / gammazM))
- (variable not named in the file) = 1 / (1 + exp((betazAHP - V) / gammazAHP))

Functions
- max(x, y) = {x if x > y; otherwise y}
- min(x, y) = {x if x < y; otherwise y}
- heav(x) = {0 if x < 0; 1 if x > 0}

Parameters
c = 2; i_dc = 0; nz = 0; sigma = 0; tau_inoise = 5; i_avg = 0; V = -70; w = 2.5e-05; zAHP = 0; zM = 0; beta_m = -1.2; gamma_m = 18
gna = 24; vna = 50; tau_h = 1000; alpha_h = 0.67; beta_h = -40; gamma_h = 8; h = 1; beta_w = -9; gamma_w = 8; gk = 30; vk = -100; phi_w = 0.25
gshunt = 2; vshunt = -70; tauzM = 400; betazM = -29; gammazM = 2; gM = 2; tauzAHP = 200; betazAHP = 0; gammazAHP = 5; gAHP = 1